# epi-isozizaene synthase
EC 4.2.3.37
Class: Lyases > Carbon-oxygen lyases > Acting on phosphates
Systematic name: (2E,6E)-farnesyl-diphosphate diphosphate-lyase [(+)-epi-isozizaene-forming]
Also called: SCO5222 protein

## Reaction
  (2E,6E)-farnesyl diphosphate = (+)-epi-isozizaene + diphosphate

## Reactions in KEGG
  trans,trans-Farnesyl diphosphate <=> (+)-epi-Isozizaene + Diphosphate (R07830)

## Substrates
  (2E,6E)-farnesyl diphosphate

## Products
  (+)-epi-isozizaene; diphosphate

## Pathways
  Sesquiterpenoid and triterpenoid biosynthesis (map00909)
  Biosynthesis of secondary metabolites (map01110)

## Comment
  Requires Mg2+ for activity. The displacement of the diphosphate group of farnesyl diphosphate occurs with retention of configuration [1]. In the soil-dwelling bacterium Streptomyces coelicolor A3(2), the product of this reaction is used by EC 1.14.15.39, epi-isozizaene 5-monooxygenase, to produce the sesquiterpene antibiotic albaflavenone [2].

## Orthologs
  epi-isozizaene synthase (eizS, K10156)

## History
  EC 4.2.3.37 created 2008

## References
  Lin X et al. Genome mining in Streptomyces coelicolor: molecular cloning and characterization of a new sesquiterpene synthase. J Am Chem Soc 128:6022-3 (2006) PMID:16669656
  Zhao B et al. Biosynthesis of the sesquiterpene antibiotic albaflavenone in Streptomyces coelicolor A3(2). J Biol Chem 283:8183-9 (2008) PMID:18234666
